Organism: Homo sapiens
Source: DisGeNet, disease

Members (15):
ADAMTSL2, BCL2, COL11A1, COL2A1, COL9A1, DLL3, FLNA, FLT1, GLB1, HSPG2, KDR, SOST, TRAPPC2, TRPV4, VEGFA

Category: Osteochondrodysplasias